Reaction: (13E)-8alpha-hydroxylabd-13-en-15-yl-diphosphate diphosphate-lyase (manoyl-oxide-forming)
KEGG reaction R11857
Also called: copal-8-ol-diphosphate diphosphate-lyase (manoyl-oxide-forming)

[Equation]
Copal-8-ol diphosphate <=> Manoyl oxide + Diphosphate

[Compounds]
* Diphosphate (C00013, H4P2O7)
* Copal-8-ol diphosphate (C20270, C20H38O8P2)
* Manoyl oxide (C21725)

[Substrate-product pairs]
* Copal-8-ol diphosphate / Manoyl oxide (RC03503)

[Enzymes]
* manoyl oxide synthase (EC 4.2.3.190)

[Cross-references]
* RHEA: 54519
